Cobimetinib fumarate (USAN)
KEGG drug D10615
Also called: Cobimetinib hemifumarate; Cotellic (TN)

Properties
  Formula: (C21H21F3IN3O2)2. C4H4O4
  Exact mass: 1178.1371
  Mol weight: 1178.69

Efficacy
  Antineoplastic, Mitogen-activated extracellular signal-regulated kinase (MEK) inhibitor

Diseases
  Melanoma (BRAF mutation positive)

Targets
  MAP2K (MEK)

Pathways of the targets
  MAPK signaling pathway (hsa04010)
  ErbB signaling pathway (hsa04012)
  Ras signaling pathway (hsa04014)
  Pathways in cancer (hsa05200)
  Melanoma (hsa05218)

Networks
  Melanoma (nt06268)

Class
  Antineoplastic
  DG03137  MEK inhibitor

Classification
  Anatomical Therapeutic Chemical (ATC) classification > L ANTINEOPLASTIC AND IMMUNOMODULATING AGENTS > L01 ANTINEOPLASTIC AGENTS > L01E PROTEIN KINASE INHIBITORS > L01EE Mitogen-activated protein kinase (MEK) inhibitors > L01EE02 Cobimetinib
  USP drug classification > Antineoplastics > Molecular Target Inhibitors > MAPK/ MEK Inhibitors > Cobimetinib
  Drug groups > Antineoplastic > DG03137  MEK inhibitor > DG01825  Cobimetinib
  Drug classes > Antineoplastic > DG03137  MEK inhibitor
  Target-based classification of drugs > Protein kinases > Serine/threonine kinases > STE group > MAP2K (MEK)
  New drug approvals in the USA [br08319.html] > New molecular entities and new therapeutic biological products
  New drug approvals in Europe [br08329.html] > European public assessment reports (EPAR) authorised medicine
  New drug approvals in the USA, Europe and Japan [br08328.html] > Approval dates by FDA, EMA and PMDA
  Pharmacogenomic biomarkers [br08341.html] > Somatic variations in targeted cancer therapies

Comment
  ATC code: L01EE02
  Chemical structure group: DG01825
  Product (DG01825): D10615<US>

Cross-references
  CAS: 1369665-02-0
  PubChem: 254741576
